Text mining of the figure suggests these Homo sapiens genes: EGFR, RET, ALK, AXL, KRAS, PIK3CA, PTEN, BRAF, FUS, MDM2, MTOR, TP53, RB1

Caption: EGFR signal transduction pathway—an overview (modified after [94]). Abbreviations: gp130, glycoprotein 130; IL-6, interleukin-6; JAK, Janus kinase; STAT, signal transduction and activator of transcription; EGFR, epidermal growth factor receptor; EGFR-TKI, epidermal growth factor receptor tyrosine kinase inhibitor; (K)RAS, GTPase KRas; (B)RAF, B-Raf proto-oncogene serine/threonine-protein kinase; MEK, mitogen-activated protein kinase kinase 1; PIK3CA, phosphatidylinositol-4,5-bisphosphate 3-kinase catalytic subunit alpha/beta/delta; AKT, RAC serine/threonine-protein kinase; mTOR, mechanistic target of rapamycin; PTEN, phosphatase and tensin homolog; MDM2, mouse double minute-2 homolog; TP53, tumor protein 53; EMT, epithelial–mesenchymal transition; RB1, epithelial–mesenchymal transition; HER2, human epidermal growth factor receptor 2; FGFR, fibroblast growth factor receptor; MET, proto-oncogene tyrosine-protein kinase Met; RET, proto-oncogene tyrosine-protein kinase Ret; ALK, anaplastic lymphoma kinase; NTRK, neurotrophic tyrosine receptor kinase; HER3, human epidermal growth factor receptor 3; TROP2, trophoblast cell-surface antigen 2.
Paper: Targeted EGFR Nanotherapy in Non-Small Cell Lung Cancer. Andreea Crintea, et al. J Funct Biomater. 2023 Sep;14(9):466. PMC10532491, F5
Pathway figure: EGFR signal transduction pathway—an overview (modified after [94])
